Pathway: molybdopterin biosynthesis
Organism: Methylobacillus flagellatus (strain ATCC 51484 / DSM 6875 / VKM B-1610 / KT)

Class: Cofactor biosynthesis

Member: Cyclic pyranopterin monophosphate synthase, gene moaC (Mfla_0199), UniProt Q1H4W7, EC 4.6.1.17
  (8S)-3',8-cyclo-7,8-dihydroguanosine 5'-triphosphate = cyclic pyranopterin phosphate + diphosphate [RHEA:49580]
  Evidence for the pathway: by sequence model
